Lipopolysaccharide biosynthesis in Methylibium petroleiphilum (strain ATCC BAA-1232 / LMG 22953 / PM1)

Class: Bacterial outer membrane biogenesis

Member: 2-dehydro-3-deoxyphosphooctonate aldolase, gene kdsA (Mpe_A2846), UniProt A2SJR1, EC 2.5.1.55
  D-arabinose 5-phosphate + phosphoenolpyruvate + H2O = 3-deoxy-alpha-D-manno-2-octulosonate-8-phosphate + phosphate [RHEA:14053]
  Location: Cytoplasm
  Evidence for the pathway: by sequence model
Member: 3-deoxy-manno-octulosonate cytidylyltransferase, gene kdsB (Mpe_A2487), UniProt A2SIQ3, EC 2.7.7.38
  3-deoxy-alpha-D-manno-oct-2-ulosonate + CTP = CMP-3-deoxy-beta-D-manno-octulosonate + diphosphate [RHEA:23448]
  Location: Cytoplasm
  Evidence for the pathway: by sequence model
